EC 1.4.3.4: monoamine oxidase (BRENDA) (part 16 of 32)

Ki (continued):
- 0.0341 mM for tetrindole mesylate (at 25°C in 50 mM potassium phosphate, pH 7.4); Danio rerio [Aldeco 2011]
- 0.0345 mM for 1,4-diphenyl-2-butene (wild type isoform MAO B, at 25°C in 50 mM phosphate buffer (pH 7.5)); Homo sapiens [Milczek 2011]
- 0.0365 mM for 3-(4-methoxyphenyl)-1-methyl-1H-pyrrole (pH 7.4, 37°C); Papio hamadryas [Ogunrombi 2008]
- 0.0371 mM for 1-N-phenylthiocarbamoyl-3-(4-methoxyphenyl)-5-(2-pyrrolyl)-4,5-dihydro-(1H)-pyrazole (pH 7.6, 37°C, MAO-B, selective for MAO-B); Rattus norvegicus [Gökhan-Kelekci 2007]
- 0.0373 mM for trans-2-phenylcyclopropylamine (inhibition of MAO-A); Homo sapiens [Gooden 2008]
- 0.038 mM for D-amphetamine (at 25°C in 50 mM potassium phosphate, pH 7.4); Danio rerio [Aldeco 2011]
- 0.0389 mM for 1-methyl-3-(3-fluorophenyl)pyrrole (pH 7.4, 37°C); Papio sp. [Manley-King 2009]
- 0.0389 mM for 3-(3-fluorophenyl)-1-methyl-1H-pyrrole (pH 7.4, 37°C); Papio hamadryas [Ogunrombi 2008]
- 0.0395 mM for N-(2-methyl-1H-indol-5-yl)benzamide (pH 7.4, 37°C, MAO-A); Homo sapiens [Prins 2010]
- 0.0397 mM for (E)-8-(2-furylethenyl)caffeine; Papio hamadryas [van den Berg 2007]
- 0.0399 mM for 1-methyl-N-(2-methyl-1H-indol-5-yl)-1lambda4-pyridine-3-carboxamide (pH 7.4, 37°C, MAO-B); Homo sapiens [Prins 2010]
- 0.0399 mM for 9,11-dimethylpurino[7,8-c]quinazoline-8,10(9H,11H)-dione; Papio hamadryas [van den Berg 2007]
- 0.04 mM for 2-(4'-propoxyphenyl)thiomorpholin-5-one (pH 7.4, 37°C, MAO-A); Homo sapiens [Luehr 2010]
- 0.0417 mM for 1-methoxy-3-(3-methylphenyl)pyrrole (pH 7.4, 37°C); Papio sp. [Manley-King 2009]
- 0.0417 mM for 3-(3-methoxyphenyl)-1-methyl-1H-pyrrole (pH 7.4, 37°C); Papio hamadryas [Ogunrombi 2008]
- 0.042 mM for Phenylethylhydrazine; Sus scrofa [Tipton 1971]
- 0.047 mM for Phenylethylhydrazine (pH 7.5, MAO-A, determined from competitive inhibition data of substrate oxidation at 25°C); Homo sapiens [Binda 2008]
- 0.0474 mM for cyanidin-3-O-beta-D-glucoside (pH not specified in the publication, temperature not specified in the publication, MAO-A); Homo sapiens [Dreiseitel 2009]
- 0.048 mM for benzylhydrazine (pH 7.5, MAO-B, determined from Kitz-Wilson plots of the hydrazine concentration dependence on rates in enzyme inhibition at 15°C); Homo sapiens [Binda 2008]
- 0.05 mM for Phenylethylhydrazine (pH 7.5, MAO-A, determined from Kitz-Wilson plots of the hydrazine concentration dependence on rates in enzyme inhibition at 15°C); Homo sapiens [Binda 2008]
- 0.0509 mM for 2-(4'-butoxyphenyl)thiomorpholin-5-one (pH 7.5, 25°C, MAO-A); Rattus norvegicus [Luehr 2010]
- 0.056 mM for 1-methyl-3-(3-methylphenyl)-1H-pyrrole (pH 7.4, 37°C); Papio hamadryas [Ogunrombi 2008]
- 0.056 mM for 1-methyl-3-(3-methylphenyl)pyrrole (pH 7.4, 37°C); Papio sp. [Manley-King 2009]
- 0.057 mM for N-(4-phenylbutyl)-1H-pyrrole-2-carboxamide (pH 7.4, 38°C); Bos taurus [La Regina 2007]
- 0.058 mM for Clorgyline (pH 7.4, 38°C); Bos taurus [La Regina 2007]
- 0.0586 mM for cyanidin (pH not specified in the publication, temperature not specified in the publication, MAO-B); Homo sapiens [Dreiseitel 2009]
- 0.06 mM for 2-(4'-ethoxyphenyl)thiomorpholin-5-one (pH 7.4, 37°C, MAO-A); Homo sapiens [Luehr 2010]
- 0.0608 mM for 1-N-phenylthiocarbamoyl-3-(4-chlorophenyl)-5-(2-pyrrolyl)-4,5-dihydro-(1H)-pyrazole (pH 7.6, 37°C, selective for MAO-A, no preincubation); Rattus norvegicus [Gökhan-Kelekci 2007]
- 0.0611 mM for cyanidin-3-O-beta-D-glucoside (pH not specified in the publication, temperature not specified in the publication, MAO-B); Homo sapiens [Dreiseitel 2009]
- 0.0618 mM for (R,S)-N-methyl,N-(alpha-phenylethyl)-1H-pyrrole- 2-carboxamide (pH 7.4, 38°C); Bos taurus [La Regina 2007]
- 0.0652 mM for 2-(4,5-dihydroimidazol-2-yl)-isoquinoline (30°C, pH 7, oxidative half-reaction, substrate: 2-phenylethylamine); Homo sapiens [Ramsay 2011]
- 0.0683 mM for 3-[(2-methyl-1H-indol-5-yl)carbamoyl]benzene-1-sulfonic acid (pH 7.4, 37°C, MAO-A); Homo sapiens [Prins 2010]
- 0.07 mM for N-propargyl-1H-pyrrole-2-carboxamide (pH 7.4, 38°C); Bos taurus [La Regina 2007]
- 0.0757 mM for 3-[(2-methyl-1H-indol-5-yl)carbamoyl]benzene-1-sulfonic acid (pH 7.4, 37°C, MAO-B); Homo sapiens [Prins 2010]
- 0.0799 mM for di(2-hydroxyethyl)methyldodecylammonium (30°C, pH 7, reductive half-reaction, substrate: 2-phenylethylamine, benzylamine or 4-phenylbutylamine); Homo sapiens [Ramsay 2011]
- 0.0817 mM for 2-(4,5-dihydroimidazol-2-yl)-quinoline (30°C, pH 7, oxidative half-reaction, substrate: 2-phenylethylamine); Homo sapiens [Ramsay 2011]
- 0.085 mM for N-(2-phenylethyl),N-(pyrrol-2-ylmethyl)amine (pH 7.4, 38°C); Bos taurus [La Regina 2007]
- 0.086 mM for N-methyl-2-(3-methylphenyl)maleimide (pH 7.4, 37°C); Papio sp. [Manley-King 2009]
- 0.0866 mM for 2-(4-methoxyphenyl)cyclopropanamine (inhibition of MAO-B); Homo sapiens [Gooden 2008]
- 0.1 mM for (2S)-amphetamine (above, pH 7.5, 25°C, MAO-B); Rattus norvegicus [Luehr 2010]
- 0.1 mM for (6-methoxy-2-naphthyl)-2-aminopropane (MAO-B); Rattus norvegicus [Vilches-Herrera 2009]
- 0.1 mM for 1-(1-naphthyl)-2-aminopropane (MAO-B); Rattus norvegicus [Vilches-Herrera 2009]
- 0.1 mM for 1-(2-naphthyl)-2-aminopropane (MAO-B); Rattus norvegicus [Vilches-Herrera 2009]
- 0.1 mM for 1-(4-butoxyphenyl)-2-aminopropane (above, MAO-B); Rattus norvegicus [Vilches-Herrera 2009]
- 0.1 mM for 1-(4-ethoxyphenyl)-2-aminopropane (above, MAO-B); Rattus norvegicus [Vilches-Herrera 2009]
- 0.1 mM for 1-(4-propoxyphenyl)-2-aminopropane (above, MAO-B); Rattus norvegicus [Vilches-Herrera 2009]
- 0.1 mM for 2-(4'-benzyloxyphenyl)thiomorpholin-5-one (above, pH 7.4, 37°C, MAO-A); Homo sapiens [Luehr 2010]
- 0.1 mM for 2-(4'-benzyloxyphenyl)thiomorpholine oxalate (above, pH 7.4, 37°C, MAO-A); Homo sapiens [Luehr 2010]
- 0.1 mM for 2-(4'-methoxyphenyl)thiomorpholin-5-one (above, pH 7.4, 37°C, MAO-A); Homo sapiens [Luehr 2010]
- 0.1 mM for 2-(4'-methoxyphenyl)thiomorpholin-5-one (above, pH 7.4, 37°C, MAO-B); Homo sapiens [Luehr 2010]
- 0.1 mM for 2-(4'-methoxyphenyl)thiomorpholine oxalate (above, pH 7.4, 37°C, MAO-B); Homo sapiens [Luehr 2010]
- 0.1 mM for 2-phenylthiomorpholin-5-one (above, pH 7.4, 37°C, MAO-A); Homo sapiens [Luehr 2010]
- 0.1 mM for 2-phenylthiomorpholin-5-one (above, pH 7.4, 37°C, MAO-B); Homo sapiens [Luehr 2010]
- 0.1 mM for 2-phenylthiomorpholine oxalate (above, pH 7.4, 37°C, MAO-A); Homo sapiens [Luehr 2010]
- 0.1 mM for 2-phenylthiomorpholine oxalate (above, pH 7.4, 37°C, MAO-B); Homo sapiens [Luehr 2010]
- 0.1 mM for beta-naphthol; Bos taurus [Erwin 1967]
- 0.1 mM for N-(4-benzyloxybenzyl)-4-methylthioamphetamine (MAO-A); Rattus norvegicus [Vilches-Herrera 2009]
- 0.1 mM for N-(4-hydroxybenzyl)-4-methylthioamphetamine; Rattus norvegicus [Vilches-Herrera 2009]
- 0.1 mM for N-(4-methoxybenzyl)-4-methylthioamphetamine (MAO-A); Rattus norvegicus [Vilches-Herrera 2009]
- 0.1 mM for N-benzyl-(4-methylthioamphetamine); Rattus norvegicus [Vilches-Herrera 2009]
- 0.107 mM for N-(1-hydroxy-2,2,6,6-tetramethylpiperidin-4-yl)-2-(4-[[methyl(prop-2-yn-1-yl)amino]methyl]phenyl)acetamide (pH 7.5); Rattus norvegicus [Upadhyay 2008a]
- 0.114 mM for 2-(5,7-dibromobenzofuran-2-yl)-imidazoline (30°C, pH 7, reductive half-reaction, substrate: benzylamine); Homo sapiens [Ramsay 2011]
- 0.116 mM for (5S)-5-(aminomethyl)-3-(3-fluoro-4-morpholin-4-ylphenyl)-1,3-oxazolidin-2-one (pH 7.2, 30°C); Homo sapiens [Jones 2005]
- 0.118 mM for 1-methyl-3-phenyl-1H-pyrrole (pH 7.4, 37°C); Papio hamadryas [Ogunrombi 2008]
- 0.118 mM for 1-methyl-3-phenylpyrrole (pH 7.4, 37°C); Papio sp. [Manley-King 2009]
- 0.127 mM for phentermine (pH 7.5, MAO-A incorporated into phospholipid nanodisks); Homo sapiens [Cruz 2007]
- 0.128 mM for Phenylethylhydrazine (pH 7.5, MAO-B, determined from Kitz-Wilson plots of the hydrazine concentration dependence on rates in enzyme inhibition at 15°C); Homo sapiens [Binda 2008]
- 0.138 mM for phentermine (pH and temperature not specified in the publication); Homo sapiens [Ramsay 2018]
- 0.14 mM for Harmane (wild type isoform MAO B, at 25°C in 50 mM phosphate buffer (pH 7.5)); Homo sapiens [Milczek 2011]
- 0.15 mM for N-benzyl,N-methyl-1H-pyrrole-2-carboxamide (pH 7.4, 38°C); Bos taurus [La Regina 2007]
- 0.15 mM for N-benzyl-1H-pyrrole-2-carboxamide (pH 7.4, 38°C); Bos taurus [La Regina 2007]
- 0.151 mM for N-(1-hydroxy-2,2,6,6-tetramethylpiperidin-4-yl)-2-(4-[[methyl(prop-2-yn-1-yl)amino]methyl]phenyl)acetamide (pH 7.5); Rattus norvegicus [Upadhyay 2008a]
- 0.165 mM for Harmane (mutant enzyme I199A/Y326A, at 25°C in 50 mM phosphate buffer (pH 7.5)); Homo sapiens [Milczek 2011]
- 0.175 mM for (2E)-N-(2-methyl-1H-indol-5-yl)-3-phenylprop-2-enamide (pH 7.4, 37°C, MAO-A); Homo sapiens [Prins 2010]
- 0.181 mM for 6-[(E)-2-(3-chlorostyryl)]-1,3-dimethyl-1H-pteridine-2,4-dione (pH 7.4, 37°C); Papio sp. [Prins 2009]
- 0.182 mM for 1-Methyl-4-phenyl-1,2,3,6-tetrahydropyridine; Bos taurus [Kuttab 1994]
- 0.196 mM for phentermine (pH and temperature not specified in the publication); Homo sapiens [Ramsay 2018]
- 0.2 mM for 2-phenylcyclopropylamine (pH 7.2, 30°C, wild-type enzyme); Homo sapiens [Vintem 2005]
- 0.2 mM for alpha-Naphthol; Bos taurus [Erwin 1967]
- 0.205 mM for phenylhydrazine (pH 7.5, MAO-A, determined from competitive inhibition data of substrate oxidation at 25°C); Homo sapiens [Binda 2008]
- 0.211 mM for eugenol (monoamine oxidase B); Homo sapiens [Tao 2005]
- 0.212 mM for N-(1-hydroxy-2,2,6,6-tetramethylpiperidin-4-yl)-2-(4-[[methyl(prop-2-yn-1-yl)amino]methyl]phenyl)acetamide (pH 7.5); Homo sapiens [Upadhyay 2008a]
- 0.25 mM for 2-hydroxyquinoline; Bos taurus [Erwin 1967]
- 0.268 mM for N-(1-hydroxy-2,2,6,6-tetramethylpiperidin-4-yl)-3-[[methyl(prop-2-yn-1-yl)amino]methyl]benzamide (inhibition of MAO-A); Homo sapiens [Upadhyay 2009]
- 0.28 mM for D-amphetamine (pH 7.4, 37°C, MAO-B); Homo sapiens [Luehr 2010]
- 0.297 mM for metamphetamine (pH and temperature not specified in the publication); Homo sapiens [Ramsay 2018]
- 0.3 mM for N-methyl,N-(benzyl),N-(1-methylpyrrol-2-ylmethyl)amine (pH 7.4, 38°C); Bos taurus [La Regina 2007]
- 0.31 mM for 2-phenylcyclopropylamine (pH 7.2, 30°C, mutant enzyme C374A); Homo sapiens [Vintem 2005]
- 0.326 mM for 2-(2-benzofuranyl)-2-imidazoline (pH 7.4, 30°C, oxidative half-reaction); Homo sapiens [McDonald 2010]
- 0.348 mM for 6-amino-5-[(E)-3-(3-chloro-phenyl)-prop-2-en-(E)-ylideneamino]-1,3-dimethyl-1H-pyrimidine-2,4-dione (pH 7.4, 37°C); Papio sp. [Prins 2009]
- 0.36 mM for isatin (mutant enzyme I199A/Y326A, at 25°C in 50 mM phosphate buffer (pH 7.5)); Homo sapiens [Milczek 2011]
- 0.365 mM for safinamide (25°C, pH 7.5); Homo sapiens [Binda 2007]
- 0.385 mM for 2-(4,5-dihydroimidazol-2-yl)-quinoline (30°C, pH 7, reductive half-reaction, substrate: 2-phenylethylamine); Homo sapiens [Ramsay 2011]
- 0.498 mM for phentermine; Homo sapiens [Wang 2007]
- 0.498 mM for phentermine (pH 7.5, detergent solubilized MAO-A); Homo sapiens [Cruz 2007]
- 0.506 mM for (+)-amphetamine (30°C, pH 7, oxidative half-reaction, substrate: 2-phenylethylamine or benzylamine); Homo sapiens [Ramsay 2011]
- 0.513 mM for 2-(4,5-dihydroimidazol-2-yl)-isoquinoline (30°C, pH 7, reductive half-reaction, substrate: 2-phenylethylamine); Homo sapiens [Ramsay 2011]
- 0.523 mM for phenylhydrazine (pH 7.5, MAO-A, determined from Kitz-Wilson plots of the hydrazine concentration dependence on rates in enzyme inhibition at 15°C); Homo sapiens [Binda 2008]
- 0.55 mM for amitriptyline (30°C, pH 7, reductive half-reaction, substrate: 2-phenylethylamine); Homo sapiens [Ramsay 2011]
- 0.55 mM for Harmane (mutant enzyme I199A, at 25°C in 50 mM phosphate buffer (pH 7.5)); Homo sapiens [Milczek 2011]
- 0.626 mM for phentermine; Rattus norvegicus [Wang 2007]
- 0.626 mM for phentermine (pH 7.5, 25°C, MAO-A); Rattus norvegicus [Wang 2009b]
- 0.65 mM for 8-hydroxyquinoline; Bos taurus [Erwin 1967]
- 0.791 mM for phenylhydrazine (pH 7.5, MAO-B, determined from Kitz-Wilson plots of the hydrazine concentration dependence on rates in enzyme inhibition at 15°C); Homo sapiens [Binda 2008]
- 1.4 mM for (N-cyclopropyl-alpha-methylbenzylamine) (pH 7.2, 30°C, wild-type enzyme); Homo sapiens [Vintem 2005]
- 1.548 mM for 2-(thiophen-3-yl)cyclopropanamine (inhibition of MAO-B); Homo sapiens [Gooden 2008]
- 1.95 mM for benzylhydrazine (pH 7.5, MAO-A, determined from Kitz-Wilson plots of the hydrazine concentration dependence on rates in enzyme inhibition at 15°C); Homo sapiens [Binda 2008]
- 10 mM for isatin (isoform MAO A, in 50 mM potassium phosphate assay buffer (pH 7.5), at 25°C); Rattus norvegicus [Wang 2009b]
- 12.8 mM for 1-phenylcyclopropylamine (pH 7.2, 30°C, mutant enzyme C374A); Homo sapiens [Vintem 2005]
- 2.096 mM for benzylhydrazine (pH 7.5, MAO-A, determined from competitive inhibition data of substrate oxidation at 25°C); Homo sapiens [Binda 2008]
- 2.56 mM for (+)-amphetamine (30°C, pH 7, reductive half-reaction, substrate: 2-phenylethylamine or benzylamine); Homo sapiens [Ramsay 2011]
- 2.7 mM for (N-cyclopropyl-alpha-methylbenzylamine) (pH 7.2, 30°C, mutant enzyme C374A); Homo sapiens [Vintem 2005]
- 2.823 mM for 6-(3-chlorophenyl)-1,3-dimethyl-1H-pteridine-2,4-dione (pH 7.4, 37°C); Papio sp. [Prins 2009]
- 4.06 mM for 6-amino-5-([1-(3-chlorophenyl)-meth-(E)-ylidene]-amino)-1,3-dimethyl-1H-pyrimidine-2,4-dione (pH 7.4, 37°C); Papio sp. [Prins 2009]
- 6 mM for D-amphetamine (isoform MAO A, in 50 mM potassium phosphate assay buffer (pH 7.5), at 25°C); Rattus norvegicus [Wang 2009b]
- 6.682 mM for phentermine; Homo sapiens [Wang 2009a]
- 6.958 mM for 6-amino-1,3-dimethyl-5-[(E)-3-phenyl-prop-2-en-(E)-ylideneamino]-1H-pyrimidine-2,4-dione (pH 7.4, 37°C); Papio sp. [Prins 2009]
- 625 mM for phentermine (isoform MAO A, in 50 mM potassium phosphate assay buffer (pH 7.5), at 25°C); Rattus norvegicus [Wang 2009b]
- 7.3 mM for 1-phenylcyclopropylamine (pH 7.2, 30°C, wild-type enzyme); Homo sapiens [Vintem 2005]

IC50:
- above 1.0 mM for 1-(3,5-diethoxypyridin-4-yl)methanamine dihydrochloride, 3,3'-[[4-(aminomethyl)pyridine-3,5-diyl]bis(oxy)]dipropan-1-ol dihydrochloride, 4,4'-[[4-(aminomethyl)pyridine-3,5-diyl]bis(oxy)]dibutan-1-ol dihydrochloride, 1-[3,5-bis(ethylsulfanyl)pyridin-4-yl]methanamine dihydrochloride, 1-[3,5-bis(tert-butylsulfanyl)pyridin-4-yl]methanamine dihydrochloride, and above 0.17 mM for 4-(aminomethyl)-N-methylpyridine-3,5-diamine dihydrochloride, 3-methylamino-4-aminomethylpyridine dihydrochloride, and 3-ethylamino-4-aminomethylpyridine dihydrochloride. Above 2.0 mM for 3-amino-4-aminomethylpyridine dihydrochloride and above 0.1 mM for 3-cyclopentylamino-4-aminomethylpyridine dihydrochloride hemihydrate, 3-cyclohexylamino-4-aminomethylpyridine dihydrochloride monohydrate, 3-cycloheptylamino-4-aminomethylpyridine dihydrochloride monohydrate, 3-(1-piperidinyl)-4-aminomethylpyridine dihydrochloride hemihydrate, 2-methylaminobenzylamine dihydrochloride, and 2-ethylaminobenzylamine dihydrochloride; Rattus norvegicus [Bertini 2005]
- above 1.6 mM for 1-(3,5-diethoxypyridin-4-yl)methanamine dihydrochloride, 3,3'-[[4-(aminomethyl)pyridine-3,5-diyl]bis(oxy)]dipropan-1-ol dihydrochloride, and above 2.0 mM for 3-amino-4-aminomethylpyridine dihydrochloride. Above 0.1 mM for 3-cyclopropylamino-4-aminomethylpyridine dihydrochloride sesquihydrate, 3-cyclopentylamino-4-aminomethylpyridine dihydrochloride hemihydrate, 3-cyclohexylamino-4-aminomethylpyridine dihydrochloride monohydrate, and 3-(1-piperidinyl)-4-aminomethylpyridine dihydrochloride hemihydrate; Rattus norvegicus [Bertini 2005]
- inhibition kinetics; Homo sapiens [Saidemberg 2009]
- pIC50 value of rosiridin for MAO B inhibition is 5.38, the pIC50 value for L-deprenyl is 7.23 for MAO B inhibition; Homo sapiens [van Diermen 2009]
- 0.000000386 mM for N-(3,4-dichlorophenyl)-1-methyl-1H-indazole-5-carboxamide (isoform MAO-B, at pH 7.4, temperature not specified in the publication); Homo sapiens [Tzvetkov 2017]
- 0.000000586 mM for N-(3,4-dichlorophenyl)-1H-indazole-5-carboxamide (isoform MAO-B, at pH 7.4, temperature not specified in the publication); Homo sapiens [Tzvetkov 2017]
- 0.000000679 mM for N-(3-chloro-4-fluorophenyl)-1H-indazole-5-carboxamide (isoform MAO-B, at pH 7.4, temperature not specified in the publication); Homo sapiens [Tzvetkov 2017]
- 0.00000108 mM for N-(3,4-dichlorophenyl)-1-(2-methoxyethyl)-1H-indazole-5-carboxamide (isoform MAO-B, at pH 7.4, temperature not specified in the publication); Homo sapiens [Tzvetkov 2017]
- 0.0000012 mM for Clorgyline (IC50: 1.2 nM); Homo sapiens [Geha 2002]
- 0.00000132 mM for N-(3,4-dichlorophenyl)-1-methyl-1H-indazole-5-carboxamide (isoform MAO-B, at pH 7.4, temperature not specified in the publication); Rattus norvegicus [Tzvetkov 2017]
- 0.0000014 mM for L-deprenyl (pH 7.4, 37°C, cerebral MAO-B); Mesocricetus auratus [Adjou 2008]
- 0.00000143 mM for N-(3,4-dichlorophenyl)-1H-indazole-5-carboxamide (isoform MAO-B, at pH 7.4, temperature not specified in the publication); Rattus norvegicus [Tzvetkov 2017]
- 0.00000144 mM for N-(3,4-dichlorophenyl)-2-methyl-2H-indazole-5-carboxamide (isoform MAO-B, at pH 7.4, temperature not specified in the publication); Homo sapiens [Tzvetkov 2017]
- 0.00000152 mM for N-(3,4-difluorophenyl)-1-methyl-1H-indazole-5-carboxamide (isoform MAO-B, at pH 7.4, temperature not specified in the publication); Homo sapiens [Tzvetkov 2017]
- 0.00000159 mM for N-(3,4-difluorophenyl)-1H-indazole-5-carboxamide (isoform MAO-B, at pH 7.4, temperature not specified in the publication); Homo sapiens [Tzvetkov 2017]
- 0.0000022 mM for N-[3-(2,4-dichlorophenoxy)propyl]-N-methyl-prop-2-yn-1-amine (MAO A, pH not specified in the publication, temperature not specified in the publication); Homo sapiens [Jia 2010]
- 0.00000236 mM for N-(3-chloro-4-fluorophenyl)-1H-indazole-5-carboxamide (isoform MAO-B, at pH 7.4, temperature not specified in the publication); Rattus norvegicus [Tzvetkov 2017]
- 0.000003 mM for 2-(2-cyclopentylidenehydrazinyl)-4-(2,4-difluorophenyl)-1,3-thiazole (MAO B, pH not specified in the publication, temperature not specified in the publication); Homo sapiens [Chimenti 2010a]
- 0.00000382 mM for N-(3,4-dichlorophenyl)-1-(2-methoxyethyl)-1H-indazole-5-carboxamide (isoform MAO-B, at pH 7.4, temperature not specified in the publication); Rattus norvegicus [Tzvetkov 2017]
- 0.000004 mM for 2-(2-cycloheptylidenehydrazinyl)-4-(4-fluorophenyl)-1,3-thiazole (MAO B, pH not specified in the publication, temperature not specified in the publication); Homo sapiens [Chimenti 2010a]
- 0.000004 mM for 2-(2-cyclohexylidenehydrazinyl)-4-(4-fluorophenyl)-1,3-thiazole (MAO B, pH not specified in the publication, temperature not specified in the publication); Homo sapiens [Chimenti 2010a]
- 0.0000044 mM for (2E)-3-(4-chlorophenyl)-1-(2-hydroxy-4-methoxyphenyl)prop-2-en-1-one (pH 7.4, 37°C, MAO-B); Homo sapiens [Chimenti 2009b]
- 0.0000044 mM for Clorgyline (pH 7.4, temperature not specified in the publication); Homo sapiens [Qazi 2021]
- 0.0000045 mM for Clorgyline (pH and temperature not specified in the publication); Homo sapiens [Ahmad 2018]
- 0.0000051 mM for (2E)-3-(4-chlorophenyl)-1-(2,4-dihydroxyphenyl)prop-2-en-1-one (pH 7.4, 37°C, MAO-B); Homo sapiens [Chimenti 2009b]
- 0.0000052 mM for Clorgyline (MAO-A, pH not specified in the publication, temperature not specified in the publication); Homo sapiens [Alcaro 2010]
- 0.00000565 mM for N-(3,4-difluorophenyl)-1-methyl-1H-indazole-5-carboxamide (isoform MAO-B, at pH 7.4, temperature not specified in the publication); Rattus norvegicus [Tzvetkov 2017]
- 0.000006 mM for sembragiline (pH and temperature not specified in the publication); Homo sapiens [Ramsay 2018]
- 0.000007 mM for (3E)-7-methyl-3-[2-(methylamino)-2-oxoethylidene]-2,3-dihydro-1-benzofuran-6-yl 4-methoxybenzenesulfonate (isoform MAO-A, pH and temperature not specified in the publication); Rattus norvegicus [Pisani 2013]
- 0.000008 mM for 1-acetyl-5-(4-chlorophenyl)-3-phenyl-4,5-dihydro-1H-pyrazole (IC50: 0.000008 mM, MAO-A); Bos taurus [Chimenti 2006b]
- 0.000008 mM for 2-[1-acetyl-5-(2-methylphenyl)-4,5-dihydro-1H-pyrazol-3-yl]phenol (IC50: 0.000008 mM, MAO-A); Bos taurus [Chimenti 2006b]
- 0.000008 mM for 4-[1-acetyl-5-(2-methoxyphenyl)-4,5-dihydro-1H-pyrazol-3-yl]benzene-1,3-diol (IC50: 0.000008 mM, MAO-A); Bos taurus [Chimenti 2006b]
- 0.000008 mM for 4-[1-acetyl-5-(3-methylphenyl)-4,5-dihydro-1H-pyrazol-3-yl]phenol (IC50: 0.000008 mM, MAO-A); Bos taurus [Chimenti 2006b]
- 0.0000086 mM for 2-[1-acetyl-5-(2,4-dimethoxyphenyl)-4,5-dihydro-1H-pyrazol-3-yl]phenol (IC50: 0.0000086 mM, MAO-A); Bos taurus [Chimenti 2006b]
- 0.0000086 mM for 4-[1-acetyl-5-(2-chlorophenyl)-4,5-dihydro-1H-pyrazol-3-yl]phenol (IC50: 0.0000086 mM, MAO-A); Bos taurus [Chimenti 2006b]
- 0.0000088 mM for 2-[1-acetyl-5-(4-chlorophenyl)-4,5-dihydro-1H-pyrazol-3-yl]phenol (IC50: 0.0000088 mM, MAO-A); Bos taurus [Chimenti 2006b]
- 0.0000088 mM for 4-[1-acetyl-5-(2-methoxyphenyl)-4,5-dihydro-1H-pyrazol-3-yl]phenol (IC50: 0.0000088 mM, MAO-A); Bos taurus [Chimenti 2006b]
- 0.00000889 mM for N-(3,4-difluorophenyl)-1H-indazole-5-carboxamide (isoform MAO-B, at pH 7.4, temperature not specified in the publication); Rattus norvegicus [Tzvetkov 2017]
- 0.000009 mM for 1-acetyl-3,5-diphenyl-4,5-dihydro-1H-pyrazole (IC50: 0.000009 mM, MAO-A); Bos taurus [Chimenti 2006b]
- 0.000009 mM for 1-acetyl-5-(3-methylphenyl)-3-phenyl-4,5-dihydro-1H-pyrazole (IC50: 0.000009 mM, MAO-A); Bos taurus [Chimenti 2006b]
- 0.000009 mM for 2-[1-acetyl-5-(3-methylphenyl)-4,5-dihydro-1H-pyrazol-3-yl]phenol (IC50: 0.000009 mM, MAO-A); Bos taurus [Chimenti 2006b]
- 0.000009 mM for 4-[1-acetyl-5-(4-methoxyphenyl)-4,5-dihydro-1H-pyrazol-3-yl]benzene-1,3-diol (IC50: 0.000009 mM, MAO-A); Bos taurus [Chimenti 2006b]
- 0.000009 mM for 4-[1-acetyl-5-(4-methoxyphenyl)-4,5-dihydro-1H-pyrazol-3-yl]phenol (IC50: 0.000009 mM, MAO-A); Bos taurus [Chimenti 2006b]
- 0.000009 mM for 4-[1-acetyl-5-(4-methylphenyl)-4,5-dihydro-1H-pyrazol-3-yl]benzene-1,3-diol (IC50: 0.000009 mM, MAO-A); Bos taurus [Chimenti 2006b]
- 0.0000091 mM for (3E)-3-[2-(methylamino)-2-oxoethylidene]-2,3-dihydro-1-benzofuran-6-yl 3,3,3-trifluoropropane-1-sulfonate (isoform MAO-A, pH and temperature not specified in the publication); Rattus norvegicus [Pisani 2013]
- 0.0000098 mM for (3E)-3-[2-(methylamino)-2-oxoethylidene]-2,3-dihydro-1-benzofuran-6-yl 5-chlorothiophene-2-sulfonate (isoform MAO-A, pH and temperature not specified in the publication); Rattus norvegicus [Pisani 2013]
- 0.00001 mM for 1-acetyl-3-(4-bromophenyl)-4,5-dihydro-1H-pyrazole (IC50: 0.00001 mM, MAO-A); Bos taurus [Chimenti 2006b]
- 0.00001 mM for 1-acetyl-3-(4-chlorophenyl)-4,5-dihydro-1H-pyrazole (IC50: 0.00001mM, MAO-A); Bos taurus [Chimenti 2006b]
- 0.00001 mM for 1-acetyl-5-(2,4-dimethoxyphenyl)-3-phenyl-4,5-dihydro-1H-pyrazole (IC50: 0.00001 mM, MAO-A); Bos taurus [Chimenti 2006b]
- 0.00001 mM for 1-acetyl-5-(3,4-dimethoxyphenyl)-3-phenyl-4,5-dihydro-1H-pyrazole (IC50: 0.00001 mM, MAO-A); Bos taurus [Chimenti 2006b]
- 0.00001 mM for 2-[1-acetyl-5-(2-methylphenyl)-4,5-dihydro-1H-pyrazol-3-yl]benzene-1,3-diol (IC50: 0.00001 mM, MAO-A); Bos taurus [Chimenti 2006b]
- 0.00001 mM for 4-[1-acetyl-5-(2,4-dimethoxyphenyl)-4,5-dihydro-1H-pyrazol-3-yl]phenol (IC50: 0.00001 mM, MAO-A); Bos taurus [Chimenti 2006b]
- 0.00001 mM for 4-[1-acetyl-5-(2-methylphenyl)-4,5-dihydro-1H-pyrazol-3-yl]benzene-1,3-diol (IC50: 0.00001 mM, MAO-A); Bos taurus [Chimenti 2006b]
- 0.00001 mM for 4-[1-acetyl-5-(3-chlorophenyl)-4,5-dihydro-1H-pyrazol-3-yl]phenol (IC50: 0.00001 mM, MAO-A); Bos taurus [Chimenti 2006b]
- 0.00001 mM for 4-[1-acetyl-5-(4-chlorophenyl)-4,5-dihydro-1H-pyrazol-3-yl]benzene-1,3-diol (IC50: 0.00001 mM, MAO-A); Bos taurus [Chimenti 2006b]
- 0.000011 mM for (3E)-7-methyl-3-[2-(methylamino)-2-oxoethylidene]-2,3-dihydro-1-benzofuran-6-yl 3,3,3-trifluoropropane-1-sulfonate (isoform MAO-A, pH and temperature not specified in the publication); Rattus norvegicus [Pisani 2013]
- 0.000011 mM for (3E)-7-methyl-3-[2-(methylamino)-2-oxoethylidene]-2,3-dihydro-1-benzofuran-6-yl 4-cyanobenzenesulfonate (isoform MAO-A, pH and temperature not specified in the publication); Rattus norvegicus [Pisani 2013]
- 0.000011 mM for 2-(2-cycloheptylidenehydrazinyl)-4-(4-nitrophenyl)-1,3-thiazole (MAO B, pH not specified in the publication, temperature not specified in the publication); Homo sapiens [Chimenti 2010a]
- 0.000012 mM for (3E)-3-[2-(methylamino)-2-oxoethylidene]-2,3-dihydro-1-benzofuran-6-yl 4-chlorobenzenesulfonate (isoform MAO-A, pH and temperature not specified in the publication); Rattus norvegicus [Pisani 2013]
- 0.0000122 mM for 1-(4-(3-methoxyphenyl)thiazol-2-yl)-2-(2-methylcyclohexylidene)hydrazine (MAO B, pH 7.4, 37°C); Homo sapiens [Chimenti 2010b]
- 0.0000128 mM for 7-(benzyloxy)-4-[(methylamino)methyl]-2H-chromen-2-one (pH 7.4, temperature not specified in the publication, MAO-B); Rattus norvegicus [Pisani 2009]
- 0.000013 mM for 4-[1-acetyl-5-(3-methylphenyl)-4,5-dihydro-1H-pyrazol-3-yl]benzene-1,3-diol (IC50: 0.000013 mM, MAO-A); Bos taurus [Chimenti 2006b]
- 0.000013 mM for 7-[(3-chlorobenzyl)oxy]-4-[(methylamino)methyl]-2H-chromen-2-one (pH 7.4, temperature not specified in the publication, MAO-B); Rattus norvegicus [Pisani 2009]
- 0.000014 mM for 3,4-dimethoxy-(benzylidene)-prop-2-ynylamine (MAO A, pH not specified in the publication, temperature not specified in the publication); Homo sapiens [Jia 2010]
- 0.000014 mM for 3-(3-methoxyphenyl)-1-phenyl-4,5-dihydro-1H-pyrazole (IC50: 0.000014 mM, MAO-A); Bos taurus [Chimenti 2006b]
- 0.000014 mM for 4-(2,4-difluorophenyl)-2-[(2E)-2-(2-methylcyclohexylidene)hydrazinyl]-1,3-thiazole (MAO B, pH not specified in the publication, temperature not specified in the publication); Homo sapiens [Chimenti 2010a]
- 0.000014 mM for Clorgyline (IC50: 0.000014 mM); Homo sapiens [Dittmann 2004]
- 0.000015 mM for (3E)-7-methyl-3-[2-(methylamino)-2-oxoethylidene]-2,3-dihydro-1-benzofuran-6-yl 3-chlorobenzenesulfonate (isoform MAO-A, pH and temperature not specified in the publication); Rattus norvegicus [Pisani 2013]

References:
[Erwin 1967] Erwin, V.G.; Hellerman, L. Mitochondrial monoamine oxidase. I. Purification and characterization of the bovine kidney enzyme (1967), J. Biol. Chem., 242, 4230-4238.
[Tipton 1971] Tipton, K.F.; Spires, I.P.C. The kinetics of phenethylhydrazine oxidation by monoamine oxidase (1971), Biochem. J., 125, 521-524.
[Kuttab 1994] Kuttab, S.; Kalgutkar, A.; Castagnoli, N.Jr. Mechanistic studies on the monoamine oxidase B catalyzed oxidation of 1,4-disubstituted tetrahydropyridines (1994), Chem. Res. Toxicol., 7, 740-744.
[Geha 2002] Geha, R.M.; Chen, K.; Wouters, J.; Ooms, F.; Shih, J.C. Analysis of conserved active site residues in monoamine oxidase A and B and their three-dimensional molecular modeling (2002), J. Biol. Chem., 277, 17209-17216.
[Dittmann 2004] Dittmann, K.; Riese, U.; Hamburger, M. HPLC-based bioactivity profiling of plant extracts: a kinetic assay for the identification of monoamine oxidase-A inhibitors using human recombinant monoamine oxidase-A (2004), Phytochemistry, 65, 2885-2891.
[Jones 2005] Jones, T.Z.; Fleming, P.; Eyermann, C.J.; Gravestock, M.B.; Ramsay, R.R. Orientation of oxazolidinones in the active site of monoamine oxidase (2005), Biochem. Pharmacol., 70, 407-416.
[Vintem 2005] Vintem, A.P.; Price, N.T.; Silverman, R.B.; Ramsay, R.R. Mutation of surface cysteine 374 to alanine in monoamine oxidase A alters substrate turnover and inactivation by cyclopropylamines (2005), Bioorg. Med. Chem., 13, 3487-3495.
[Tao 2005] Tao, G.; Irie, Y.; Li, D.J.; Keung, W.M. Eugenol and its structural analogs inhibit monoamine oxidase A and exhibit antidepressant-like activity (2005), Bioorg. Med. Chem., 13, 4777-4788.
[Chimenti 2006b] Chimenti, F.; Bolasco, A.; Manna, F.; Secci, D.; Chimenti, P.; Granese, A.; Befani, O.; Turini, P.; Cirilli, R.; La Torre, F.; Alcaro, S.; Ortuso, F.; Langer, T. Synthesis, biological evaluation and 3D-QSAR of 1,3,5-trisubstituted-4,5-dihydro-(1H)-pyrazole derivatives as potent and highly selective monoamine oxidase A inhibitors (2006), Curr. Med. Chem., 13, 1411-1428.
[Bertini 2005] Bertini, V.; Buffoni, F.; Ignesti, G.; Picci, N.; Trombino, S.; Iemma, F.; Alfei, S.; Pocci, M.; Lucchesini, F.; De Munno, A. Alkylamino derivatives of 4-aminomethylpyridine as inhibitors of copper-containing amine oxidases (2005), J. Med. Chem., 48, 664-670.
[Upadhyay 2008a] Upadhyay, A.K.; Wang, J.; Edmondson, D.E. Comparison of the structural properties of the active site cavities of human and rat monoamine oxidase A and B in their soluble and membrane-bound forms (2008), Biochemistry, 47, 526-536.
[van den Berg 2007] van den Berg, D.; Zoellner, K.R.; Ogunrombi, M.O.; Malan, S.F.; TerreBlanche, G.; Castagnoli, N.; Bergh, J.J.; Petzer, J.P. Inhibition of monoamine oxidase B by selected benzimidazole and caffeine analogues (2007), Bioorg. Med. Chem., 15, 3692-3702.
[Gökhan-Kelekci 2007] Gökhan-Kelekci, N.; Yabanoglu, S.; Küepeli, E.; Salgin, U.; Özgen, O.; Ucar, G.; Ye?ilada, E.; Kendi, E.; Yesilada, A.; Bilgin, A.A. A new therapeutic approach in Alzheimer disease: some novel pyrazole derivatives as dual MAO-B inhibitors and antiinflammatory analgesics (2007), Bioorg. Med. Chem., 15, 5775-5786.
[Ogunrombi 2008] Ogunrombi, M.O.; Malan, S.F.; Terreblanche, G.; Castagnoli, N.; Bergh, J.J.; Petzer, J.P. Structure-activity relationships in the inhibition of monoamine oxidase B by 1-methyl-3-phenylpyrroles (2008), Bioorg. Med. Chem., 16, 2463-2472.
[Binda 2007] Binda, C.; Wang, J.; Pisani, L.; Caccia, C.; Carotti, A.; Salvati, P.; Edmondson, D.E.; Mattevi, A. Structures of human monoamine oxidase B complexes with selective noncovalent inhibitors: safinamide and coumarin analogs (2007), J. Med. Chem., 50, 5848-5852.
[La Regina 2007] La Regina, G.; Silvestri, R.; Artico, M.; Lavecchia, A.; Novellino, E.; Befani, O.; Turini, P.; Agostinelli, E. New pyrrole inhibitors of monoamine oxidase: synthesis, biological evaluation, and structural determinants of MAO-A and MAO-B selectivity (2007), J. Med. Chem., 50, 922-931.
[Cruz 2007] Cruz, F.; Edmondson, D.E. Kinetic properties of recombinant MAO-A on incorporation into phospholipid nanodisks (2007), J. Neural Transm., 114, 699-702.
[Wang 2007] Wang, J.; Edmondson, D.E. Do monomeric vs dimeric forms of MAO-A make a difference? A direct comparison of the catalytic properties of rat and human MAO-As (2007), J. Neural Transm., 114, 721-724.
[Binda 2008] Binda, C.; Wang, J.; Li, M.; Hubalek, F.; Mattevi, A.; Edmondson, D.E. Structural and mechanistic studies of arylalkylhydrazine inhibition of human monoamine oxidases A and B (2008), Biochemistry, 47, 5616-5625.
[Upadhyay 2009] Upadhyay, A.K.; Edmondson, D.E. Development of spin-labeled pargyline analogues as specific inhibitors of human monoamine oxidases A and B (2009), Biochemistry, 48, 3928-3935.
[Gooden 2008] Gooden, D.M.; Schmidt, D.M.; Pollock, J.A.; Kabadi, A.M.; McCafferty, D.G. Facile synthesis of substituted trans-2-arylcyclopropylamine inhibitors of the human histone demethylase LSD1 and monoamine oxidases A and B (2008), Bioorg. Med. Chem. Lett., 18, 3047-3051.
[Vilches-Herrera 2009] Vilches-Herrera, M.; Miranda-Sepulveda, J.; Rebolledo-Fuentes, M.; Fierro, A.; Luehr, S.; Iturriaga-Vasquez, P.; Cassels, B.K.; Reyes-Parada, M. Naphthylisopropylamine and N-benzylamphetamine derivatives as monoamine oxidase inhibitors (2009), Bioorg. Med. Chem., 17, 2452-2460.
[Prins 2009] Prins, L.H.; Petzer, J.P.; Malan, S.F. Synthesis and in vitro evaluation of pteridine analogues as monoamine oxidase B and nitric oxide synthase inhibitors (2009), Bioorg. Med. Chem., 17, 7523-7530.
[Wang 2009a] Wang, J.; Harris, J.; Mousseau, D.D.; Edmondson, D.E. Mutagenic probes of the role of Ser209 on the cavity shaping loop of human monoamine oxidase A (2009), FEBS J., 276, 4569-4581.
[van Diermen 2009] van Diermen, D.; Marston, A.; Bravo, J.; Reist, M.; Carrupt, P.A.; Hostettmann, K. Monoamine oxidase inhibition by Rhodiola rosea L. roots (2009), J. Ethnopharmacol., 122, 397-401.
[Adjou 2008] Adjou, K.T.; Dilda, P.; Aumond, P.; Gueddari, S.; Deslys, J.P.; Dormont, D.; Seman, M. Increase of monoamine oxidase-B activity in the brain of scrapie-infected hamsters (2008), Neurochem. Int., 52, 1416-1421.
[Wang 2009b] Wang, J.; Edmondson, D.E. High-level expression and purification of rat monoamine oxidase A (MAO A) in Pichia pastoris: comparison with human MAO A (2009), Protein Expr. Purif., 70, 211-217.
[Saidemberg 2009] Saidemberg, D.M.; Ferreira, M.A.; Takahashi, T.N.; Gomes, P.C.; Cesar-Tognoli, L.M.; da Silva-Filho, L.C.; Tormena, C.F.; da Silva, G.V.; Palma, M.S. Monoamine oxidase inhibitory activities of indolylalkaloid toxins from the venom of the colonial spider Parawixia bistriata: functional characterization of PwTX-I (2009), Toxicon, 54, 717-724.
[Jia 2010] Jia, Z.; Wei, S.; Zhu, Q. Monoamine oxidase inhibitors: benzylidene-prop-2-ynyl-amines analogues (2010), Biol. Pharm. Bull., 33, 725-728.
[Alcaro 2010] Alcaro, S.; Gaspar, A.; Ortuso, F.; Milhazes, N.; Orallo, F.; Uriarte, E.; Yanez, M.; Borges, F. Chromone-2- and -3-carboxylic acids inhibit differently monoamine oxidases A and B (2010), Bioorg. Med. Chem. Lett., 20, 2709-2712.
[Manley-King 2009] Manley-King, C.I.; TerreBlanche, G.; Castagnoli, N.; Bergh, J.J.; Petzer, J.P. Inhibition of monoamine oxidase B by N-methyl-2-phenylmaleimides (2009), Bioorg. Med. Chem., 17, 3104-3110.
[Luehr 2010] Luehr, S.; Vilches-Herrera, M.; Fierro, A.; Ramsay, R.R.; Edmondson, D.E.; Reyes-Parada, M.; Cassels, B.K.; Iturriaga-Vasquez, P. 2-Arylthiomorpholine derivatives as potent and selective monoamine oxidase B inhibitors (2010), Bioorg. Med. Chem., 18, 1388-1395.
[Chimenti 2010a] Chimenti, F.; Secci, D.; Bolasco, A.; Chimenti, P.; Granese, A.; Carradori, S.; Maccioni, E.; Cardia, M.C.; Yanez, M.; Orallo, F.; Alcaro, S.; Ortuso, F.; Cirilli, R.; Ferretti, R.; Distinto, S.; Kirchmair, J.; Langer, T. Synthesis, semipreparative HPLC separation, biological evaluation, and 3D-QSAR of hydrazothiazole derivatives as human monoamine oxidase B inhibitors (2010), Bioorg. Med. Chem., 18, 5063-5070.
[Chimenti 2010b] Chimenti, F.; Bolasco, A.; Secci, D.; Chimenti, P.; Granese, A.; Carradori, S.; Yanez, M.; Orallo, F.; Ortuso, F.; Alcaro, S. Investigations on the 2-thiazolylhydrazyne scaffold: synthesis and molecular modeling of selective human monoamine oxidase inhibitors (2010), Bioorg. Med. Chem., 18, 5715-5723.
[Prins 2010] Prins, L.H.; Petzer, J.P.; Malan, S.F. Inhibition of monoamine oxidase by indole and benzofuran derivatives (2010), Eur. J. Med. Chem., 45, 4458-4466.
[Chimenti 2009b] Chimenti, F.; Fioravanti, R.; Bolasco, A.; Chimenti, P.; Secci, D.; Rossi, F.; Yanez, M.; Orallo, F.; Ortuso, F.; Alcaro, S. Chalcones: a valid scaffold for monoamine oxidases inhibitors (2009), J. Med. Chem., 52, 2818-2824.
[Pisani 2009] Pisani, L.; Muncipinto, G.; Miscioscia, T.F.; Nicolotti, O.; Leonetti, F.; Catto, M.; Caccia, C.; Salvati, P.; Soto-Otero, R.; Mendez-Alvarez, E.; Passeleu, C.; Carotti, A. Discovery of a novel class of potent coumarin monoamine oxidase B inhibitors: development and biopharmacological profiling of 7-[(3-chlorobenzyl)oxy]-4-[(methylamino)methyl]-2H-chromen-2-one methanesulfonate (NW-1772) as a highly potent, selective, revers (2009), J. Med. Chem., 52, 6685-6706.
[Dreiseitel 2009] Dreiseitel, A.; Korte, G.; Schreier, P.; Oehme, A.; Locher, S.; Domani, M.; Hajak, G.; Sand, P.G. Berry anthocyanins and their aglycons inhibit monoamine oxidases A and B (2009), Pharmacol. Res., 59, 306-311.
[Ramsay 2011] Ramsay, R.R.; Olivieri, A.; Holt, A. An improved approach to steady-state analysis of monoamine oxidases (2011), J. Neural Transm., 118, 1003-1019.
[McDonald 2010] McDonald, G.R.; Olivieri, A.; Ramsay, R.R.;, Holt, A. On the formation and nature of the imidazoline I2 binding site on human monoamine oxidase-B (2010), Pharmacol. Res., 62, 475-488.
[Aldeco 2011] Aldeco, M.; Arslan, B.K.; Edmondson, D.E. Catalytic and inhibitor binding properties of zebrafish monoamine oxidase (zMAO): comparisons with human MAO A and MAO B (2011), Comp. Biochem. Physiol. B, 159, 78-83.
[Milczek 2011] Milczek, E.M.; Binda, C.; Rovida, S.; Mattevi, A.; Edmondson, D.E. The gating residues Ile199 and Tyr326 in human monoamine oxidase B function in substrate and inhibitor recognition (2011), FEBS J., 278, 4860-4869.
[Pisani 2013] Pisani, L.; Barletta, M.; Soto-Otero, R.; Nicolotti, O.; Mendez-Alvarez, E.; Catto, M.; Introcaso, A.; Stefanachi, A.; Cellamare, S.; Altomare, C.; Carotti, A. Discovery, biological evaluation, and structure-activity and -selectivity relationships of 6'-substituted (E)-2-(benzofuran-3(2H)-ylidene)-N-methylacetamides, a novel class of potent and selective monoamine oxidase inhibitors (2013), J. Med. Chem., 56, 2651-2664.
[Tzvetkov 2017] Tzvetkov, N.T.; Stammler, H.G.; Neumann, B.; Hristova, S.; Antonov, L.; Gastreich, M. Crystal structures, binding interactions, and ADME evaluation of brain penetrant N-substituted indazole-5-carboxamides as subnanomolar, selective monoamine oxidase B and dual MAO-A/B inhibitors (2017), Eur. J. Med. Chem., 127, 470-492 .
[Qazi 2021] Qazi, S.; Naz, A.; Hameed, A.; Osra, F.; Jalil, S.; Iqbal, J.; Shah, S.; Mirza, A. Semicarbazones, thiosemicarbazone, thiazole and oxazole analogues as monoamine oxidase inhibitors Synthesis, characterization, biological evaluation, molecular docking, and kinetic studies (2021), Bioorg. Chem., 115, 116165 .
[Ahmad 2018] Ahmad, S.; Zaib, S.; Jalil, S.; Shafiq, M.; Ahmad, M.; Sultan, S.; Iqbal, M.; Aslam, S.; Iqbal, J. Synthesis, characterization, monoamine oxidase inhibition, molecular docking and dynamic simulations of novel 2,1-benzothiazine-2,2-dioxide derivatives (2018), Bioorg. Chem., 80, 498-510 .
[Ramsay 2018] Ramsay, R.; Albreht, A. Kinetics, mechanism, and inhibition of monoamine oxidase (2018), J. Neural Transm., 125, 1659-1683 .